Curated chemical-gene interactions, Comparative Toxicogenomics Database
Organism: Homo sapiens

The compound results in decreased expression of protein:
- FOS (PMID 18003792)

The compound results in increased secretion of protein:
- GCG (PMID 29070885)

Interactions in context:
- CCKAR protein results in increased susceptibility to the compound (PMID 18003792)
- Devazepide inhibits the reaction [CCKAR protein results in increased susceptibility to the compound] (PMID 18003792)
- CNGA2 mRNA inhibits the reaction [the compound results in increased secretion of GCG protein] (PMID 29070885)
- GNAL mRNA inhibits the reaction [the compound results in increased secretion of GCG protein] (PMID 29070885)
- GNAT3 mRNA promotes the reaction [the compound results in increased secretion of GCG protein] (PMID 29070885)
- OR1G1 mRNA inhibits the reaction [the compound results in increased secretion of GCG protein] (PMID 29070885)

Compound: denatonium (MeSH C043414)
